thiacloprid
Homo sapiens, Comparative Toxicogenomics Database, MeSH C417209

Thiacloprid results in increased expression of mRNA:
- ALDH1A1, CYBB, CYP2A6, CYP2B6, CYP2C19, CYP3A4, CYP3A5, CYP3A7, POR (PMID 32201337)
- CYP1A1, CYP1A2 (PMID 21784029)
- CYP19A1 (PMID 26464060)

Thiacloprid results in increased expression of protein:
- CYP1A1, CYP1A2 (PMID 21784029)
- CYP2C9, CYP3A4 (PMID 32201337)

Thiacloprid results in decreased activity of protein:
- SLC22A2, SLC22A8 (PMID 31364238)
- ACHE (PMID 21251949)

Thiacloprid results in decreased expression of protein:
- CYP2C19, CYP7A1 (PMID 32194361)
- CYP2A6 (PMID 32201337)

Thiacloprid results in decreased expression of mRNA:
- ADH1A, CYP2E1 (PMID 32201337)

Thiacloprid results in increased activity of protein:
- CYP19A1 (PMID 26464060)
- SLC22A1 (PMID 31364238)

Thiacloprid metabolite results in decreased activity of protein:
- SLC22A2, SLC22A8 (PMID 31364238)

Thiacloprid affects the expression of mRNA:
- CYP19A1 (PMID 29701941)

Thiacloprid results in increased expression of:
- CYP3A7 (PMID 28750898)

Thiacloprid metabolite results in increased activity of protein:
- SLC22A1 (PMID 31364238)

Interactions in context:
- [enilconazole co-treated with thiacloprid co-treated with clothianidin] results in decreased expression of ADH1A mRNA (PMID 32201337)
- [thiacloprid co-treated with clothianidin] results in decreased expression of ADH1A mRNA (PMID 32201337)
- [thiacloprid co-treated with enilconazole] results in decreased expression of ADH1A mRNA (PMID 32201337)
- [thiacloprid co-treated with enilconazole] results in decreased expression of ALDH1A1 mRNA (PMID 32201337)
- [clothianidin co-treated with thiacloprid] results in increased expression of CES2 protein (PMID 32201337)
- [enilconazole co-treated with thiacloprid] results in increased expression of CES2 protein (PMID 32201337)
- 1-(6-((3-methoxyestra-1,3,5(10)-trien-17-yl)amino)hexyl)-1H-pyrrole-2,5-dione affects the reaction [thiacloprid affects the expression of CYP19A1 mRNA] (PMID 29701941)
- 2-(2-amino-3-methoxyphenyl)-4H-1-benzopyran-4-one affects the reaction [thiacloprid affects the expression of CYP19A1 mRNA] (PMID 29701941)
- [enilconazole co-treated with thiacloprid co-treated with clothianidin] results in increased expression of CYP1A2 mRNA (PMID 32201337)
- [thiacloprid co-treated with enilconazole] results in increased expression of CYP1A2 mRNA (PMID 32201337)
- [clothianidin co-treated with thiacloprid] results in increased expression of CYP2A6 protein (PMID 32201337)
- [enilconazole co-treated with thiacloprid] results in decreased expression of CYP2A6 protein (PMID 32201337)
- [clothianidin co-treated with thiacloprid] results in increased expression of CYP2B6 protein (PMID 32201337)
- [enilconazole co-treated with thiacloprid] results in increased expression of CYP2B6 protein (PMID 32201337)
- [thiacloprid co-treated with enilconazole] results in increased expression of CYP2B6 mRNA (PMID 32201337)
- [enilconazole co-treated with thiacloprid] results in increased expression of CYP2B9 protein (PMID 32201337)
- [clothianidin co-treated with thiacloprid] results in increased expression of CYP2C1 protein (PMID 32201337)
- [clothianidin co-treated with thiacloprid] results in increased expression of CYP2C9 protein (PMID 32201337)
- [clothianidin co-treated with thiacloprid] results in increased expression of CYP2E1 protein (PMID 32201337)
- [enilconazole co-treated with thiacloprid co-treated with clothianidin] results in decreased expression of CYP2E1 mRNA (PMID 32201337)
- [thiacloprid co-treated with clothianidin] results in decreased expression of CYP2E1 mRNA (PMID 32201337)
- [thiacloprid co-treated with enilconazole] results in decreased expression of CYP2E1 mRNA (PMID 32201337)
- [clothianidin co-treated with thiacloprid] results in increased expression of CYP3A4 protein (PMID 32201337)
- [enilconazole co-treated with thiacloprid co-treated with clothianidin] results in increased expression of CYP3A4 mRNA (PMID 32201337)
- [enilconazole co-treated with thiacloprid] results in increased expression of CYP3A4 protein (PMID 32201337)
- [thiacloprid co-treated with enilconazole] results in increased expression of CYP3A4 mRNA (PMID 32201337)
- [enilconazole co-treated with thiacloprid] results in increased expression of CYP3A5 protein (PMID 32201337)
- [thiacloprid co-treated with clothianidin] results in increased expression of CYP3A5 mRNA (PMID 32201337)
- Estriol inhibits the reaction [thiacloprid results in increased expression of CYP3A7] (PMID 28750898)

Effects on cell and tissue processes:
- thiacloprid results in increased calcium-mediated signaling, in Mesencephalon, Cell Line (PMID 33778899)
- 1-(5-chloro-2,4-dimethoxyphenyl)-3-(5-methylisoxazol-3-yl)urea inhibits the reaction [thiacloprid affects cellular calcium ion homeostasis], in Mesencephalon, Cell Line (PMID 33778899)
- 1-(5-chloro-2,4-dimethoxyphenyl)-3-(5-methylisoxazol-3-yl)urea promotes the reaction [thiacloprid affects cellular calcium ion homeostasis], in Mesencephalon, Cell Line (PMID 33778899)
- 1-(5-chloro-2,4-dimethoxyphenyl)-3-(5-methylisoxazol-3-yl)urea promotes the reaction [thiacloprid affects cellular calcium ion homeostasis], in Neurons, Cell Line, Tumor (PMID 33778899)
- Mecamylamine inhibits the reaction [thiacloprid affects cellular calcium ion homeostasis], in Neurons, Cell Line, Tumor (PMID 33778899)
- thiacloprid affects cellular calcium ion homeostasis, in Mesencephalon, Cell Line (PMID 33778899)
- thiacloprid affects cellular calcium ion homeostasis, in Neurons, Cell Line, Tumor (PMID 33778899)
- thiacloprid inhibits the reaction [5-(2-azetidinylmethoxy)-2-chloropyridine affects cellular calcium ion homeostasis], in Neurons, Cell Line (PMID 33778899)
- thiacloprid inhibits the reaction [Acetylcholine affects cellular calcium ion homeostasis], in Mesencephalon, Cell Line (PMID 33778899)
- thiacloprid inhibits the reaction [Nicotine affects cellular calcium ion homeostasis], in Mesencephalon, Cell Line (PMID 33778899)
- thiacloprid inhibits the reaction [Nicotine affects cellular calcium ion homeostasis], in Neurons, Cell Line, Tumor (PMID 33778899)
- [clothianidin co-treated with thiacloprid co-treated with enilconazole] results in increased lipid droplet formation, in Hepatocytes, Cell Line, Tumor, Intracellular Space (PMID 32201337)
- [clothianidin co-treated with thiacloprid] results in increased lipid droplet formation, in Hepatocytes, Cell Line, Tumor, Intracellular Space (PMID 32201337)
- [enilconazole co-treated with thiacloprid] results in increased lipid droplet formation, in Hepatocytes, Cell Line, Tumor, Intracellular Space (PMID 32201337)
- thiacloprid results in increased lipid droplet formation, in Hepatocytes, Cell Line, Tumor, Intracellular Space (PMID 32201337)
- [Thiophanate co-treated with Tetradecanoylphorbol Acetate co-treated with thiacloprid] promotes the reaction [Zymosan results in increased positive regulation of reactive oxygen species biosynthetic process], in Macrophages (PMID 35395341)
- [clothianidin co-treated with thiacloprid] affects triglyceride biosynthetic process, in Hepatocytes, Cell Line, Tumor (PMID 32201337)
- [[clothianidin co-treated with thiacloprid] affects triglyceride biosynthetic process] which results in increased abundance of Triglycerides, in Hepatocytes, Cell Line, Tumor (PMID 32201337)
- [enilconazole co-treated with thiacloprid] affects triglyceride biosynthetic process, in Hepatocytes, Cell Line, Tumor (PMID 32201337)
- [[enilconazole co-treated with thiacloprid] affects triglyceride biosynthetic process] which results in increased abundance of Triglycerides, in Hepatocytes, Cell Line, Tumor (PMID 32201337)
- thiacloprid affects triglyceride biosynthetic process, in Hepatocytes, Cell Line, Tumor (PMID 32201337)
- [thiacloprid affects triglyceride biosynthetic process] which results in increased abundance of Triglycerides, in Hepatocytes, Cell Line, Tumor (PMID 32201337)
- [thiacloprid co-treated with clothianidin co-treated with enilconazole] affects triglyceride biosynthetic process, in Hepatocytes, Cell Line, Tumor (PMID 32201337)
- [[thiacloprid co-treated with clothianidin co-treated with enilconazole] affects triglyceride biosynthetic process] which results in increased abundance of Triglycerides, in Hepatocytes, Cell Line, Tumor (PMID 32201337)
- thiacloprid affects triglyceride metabolic process, in Liver, Cell Line, Tumor (PMID 32810590)
- [thiacloprid affects triglyceride metabolic process] which results in increased abundance of Triglycerides, in Liver, Cell Line, Tumor (PMID 32810590)
